HDGF
Organism: Homo sapiens
Source: UniProt family, family

Members (5):
1. HDGF, HDGFL1, HDGFL2, HDGFL3, PSIP1